galactosylcyclitol biosynthesis

Source: MetaCyc pathway diagram

Identifier: PWY-5338

Processes:
1. galactinol + D-pinitol => myo-inositol + galactopinitol A
   catalysed by: ajugose synthase [multifunctional]; STS
2. galactopinitol A + galactinol => ciceritol + myo-inositol
   catalysed by: STS
3. galactinol + D-ononitol => D-galactosylononitol + myo-inositol
   catalysed by: STS (inhibited by raffinose); ajugose synthase [multifunctional]; galactosyltransferase / raffinose synthase; STS
4. D-pinitol + galactinol => myo-inositol + galactopinitol B
   catalysed by: STS
